dopexamine
Homo sapiens, Comparative Toxicogenomics Database, MeSH C046318

Effects on cell and tissue processes:
- dopexamine results in increased vasodilation, in Thoracic Arteries (PMID 7900930)
